MNXR160542: Phosphoethanolamine transferase c C181

Reaction: Heptosyl 1 3 ethanolaminephosphate 2 phospho 4 heptosyl 1 5 kdo2 lipidA + 1,2-Diacyl-sn-glycerol (dioctadec-11-enoyl, n-C18:1) = Heptosyl 1 3 biphospho 2 4 heptosyl 1 5 kdo2 lipidA + Phosphatidylethanolamine (dioctadec-11-enoyl, n-C18:1)
Not balanced or not checked.
Compounds:
- Heptosyl 1 3 ethanolaminephosphate 2 phospho 4 heptosyl 1 5 kdo2 lipidA (MNXM1093157; biggM:hethapphlipa)
- 1,2-Diacyl-sn-glycerol (dioctadec-11-enoyl, n-C18:1) (MNXM3775; biggM:12dgr181), C39H72O5, charge 0, SMILES CCCCCCC=CCCCCCCCCCC(=O)OCC(CO)OC(=O)CCCCCCCCCC=CCCCCCC
- Heptosyl 1 3 biphospho 2 4 heptosyl 1 5 kdo2 lipidA (MNXM1093201; biggM:hpphlipa_kt)
- Phosphatidylethanolamine (dioctadec-11-enoyl, n-C18:1) (MNXM2150; biggM:pe181), C41H78NO8P, charge 0, SMILES CCCCCCC=CCCCCCCCCCC(=O)OCC(COP(=O)([O-])OCC[NH3+])OC(=O)CCCCCCCCCC=CCCCCCC

The same reaction in each source database:
- BiGG PETNT181_kt (Phosphoethanolamine transferase c C181): 1,2-Diacyl-sn-glycerol (dioctadec-11-enoyl, n-C18:1) + Heptosyl  1 3  ethanolaminephosphate    2  phospho   4  heptosyl  1 5  kdo2 lipidA = Phosphatidylethanolamine (dioctadec-11-enoyl, n-C18:1) + Heptosyl  1 3  biphospho    2   4  heptosyl  1 5  kdo2 lipidA
